N-acetylneuraminate degradation in Streptococcus pneumoniae (strain ATCC BAA-255 / R6)

Class: Amino-sugar metabolism

Sub-pathway: D-fructose 6-phosphate from N-acetylneuraminate
Step 3 of 5: N-acetylmannosamine-6-phosphate 2-epimerase 1, gene nanE1 (spr1196), UniProt Q8DPF0, EC 5.1.3.9
  an N-acyl-D-mannosamine 6-phosphate => an N-acyl-D-glucosamine 6-phosphate [RHEA:23932]
  aldehydo-N-acetyl-D-mannosamine 6-phosphate => N-acetyl-D-glucosamine 6-phosphate [RHEA:25257]
  Evidence for the pathway: by sequence model
Step 3 of 5: N-acetylmannosamine-6-phosphate 2-epimerase 2, gene nanE2 (spr1529), UniProt P65521, EC 5.1.3.9
  an N-acyl-D-mannosamine 6-phosphate => an N-acyl-D-glucosamine 6-phosphate [RHEA:23932]
  aldehydo-N-acetyl-D-mannosamine 6-phosphate => N-acetyl-D-glucosamine 6-phosphate [RHEA:25257]
  Function: Epimerase involved in the degradation of sialic acid. Converts N-acetylmannosamine-6-phosphate (ManNAc-6-P) to N-acetylglucosamine-6-phosphate (GlcNAc-6-P).
  Evidence for the pathway: by sequence model
Step 5 of 5: Glucosamine-6-phosphate deaminase, gene nagB (spr1272), UniProt Q8DPA1, EC 3.5.99.6
  alpha-D-glucosamine 6-phosphate + H2O = beta-D-fructose 6-phosphate + NH4(+) [RHEA:12172]
  Function: Catalyzes the reversible isomerization-deamination of glucosamine 6-phosphate (GlcN6P) to form fructose 6-phosphate (Fru6P) and ammonium ion.
  Evidence for the pathway: by sequence model
